Escherichia EspJ/Tir to Actin signaling pathway
KEGG network element N01093, Homo sapiens
Type: Pathogen

Definition:
EspJ -| (FYN,ABL) -> Tir -> NCK

Steps:
1. EspJ (espJ) inhibits (FYN,ABL) (FYN, ABL1).
2. (FYN,ABL) activates Tir (tir).
3. Tir activates NCK (NCK1, NCK2).

Perturbants:
- K23648 (EspJ)  espJ; T3SS secreted effector ADP-ribosyltransferase EspJ
- K12784 (Tir)  tir; translocated intimin receptor

Genes:
- FYN; FYN proto-oncogene, Src family tyrosine kinase (GeneID 2534)
- ABL1; ABL proto-oncogene 1, non-receptor tyrosine kinase (GeneID 25)
- NCK1; NCK adaptor protein 1 (GeneID 4690)
- NCK2; NCK adaptor protein 2 (GeneID 8440)

Network maps:
- Pathogenic Escherichia coli (nt06180)

Pathways:
- Pathogenic Escherichia coli infection (hsa05130)

Diseases:
- Enterohemorrhagic Escherichia coli (EHEC) infection (H00277)
- Enteropathogenic Escherichia coli (EPEC) infection (H00278)

References:
- Young JC et al. The Escherichia coli effector EspJ blocks Src kinase activity via amidation and ADP ribosylation. Nat Commun 5:5887 (2014) doi:10.1038/ncomms6887
- Lai Y et al. Intimate host attachment: enteropathogenic and enterohaemorrhagic Escherichia coli. Cell Microbiol 15:1796-808 (2013) doi:10.1111/cmi.12179
